Kinetic measurements of one enzymatic reaction
Bacillus subtilis: Thiolester hydrolases (EC 3.1.2), srfAD (Q08788). Source: Characterization of the surfactin synthetase C-terminal thioesterase domain as a cyclic depsipeptide synthase (PMID 12416979).
  forward direction
  reverse direction

Reaction: N-[(R)-3-Hydroxybutyryl]-L-glutamyl-L-leucyl-D-leucyl-L-valyl-L-aspartyl-D-leucyl-L-leucyl-N-acetylcysteamine thioester <-> H2O + Surfactin + N-Acetylcysteamine (SABIO-RK)